Curated chemical-gene interactions, Comparative Toxicogenomics Database
Organism: Rattus norvegicus

The compound binds to protein:
- Calm1 (PMID 17098364)

The compound results in decreased activity of protein:
- Nos1 (PMID 15464999)

Interactions in context:
- CALM1 protein inhibits the reaction [the compound results in decreased activity of NOS1 protein] (PMID 15464999)
- the compound inhibits the reaction [CALM1 protein binds to NOS1 protein] (PMID 15464999, 17098364)
- the compound binds to and results in decreased activity of NOS1 protein (PMID 17098364)

Compound: mono-n-butyltin (MeSH C516409)
